A biochemical reaction

Equation:
Procollagen L-proline + 2-Oxoglutarate + Oxygen <=> Procollagen trans-4-hydroxy-L-proline + Succinate + CO2

Compounds:
* Oxygen (C00007, O2)
* CO2 (C00011, CO2)
* 2-Oxoglutarate (C00026, C5H6O5)
* Succinate (C00042, C4H6O4)
* Procollagen L-proline (C01078, C6H8N2O2R2)
* Procollagen trans-4-hydroxy-L-proline (C04398, C6H8N2O3R2)

Substrate-product pairs:
* Procollagen L-proline / Procollagen trans-4-hydroxy-L-proline (RC00478)

Name of this reaction: procollagen-L-proline,2-oxoglutarate:oxygen oxidoreductase (4-hydroxylating)
KEGG reaction R03219

Enzymes:
* procollagen-proline 4-dioxygenase (EC 1.14.11.2)

Cross-references:
* RHEA: 18948
